MIBiG BGC0001368: JBIR-126

Organism: Streptomyces sp. NRRL F-4474 (NCBI taxon 1463851)
Biosynthetic class: NRPS, Type I
Locus: NZ_JOIB01000012.1, positions 141430-183860
Annotation: completeness unknown, quality questionable.

Compounds
JBIR-126: C24H30ClN5O7, 535.1834 Da; SMILES [H][C@@]1(CCCN1)[C@H](NC(=O)[C@]1(C)COC(=N1)C1=CN(C)C2=CC(Cl)=CC(O)=C12)C(=O)NC(C)(CO)C(O)=O; bioactivity: cytotoxic; database ids npatlas:NPA016046

Genes, in cluster order
IF33_RS0114760 (WP_078857608.1; 425 aa, - strand): cation:proton antiporter. predicted role: transport
IF33_RS0114765 (WP_225884601.1; 206 aa, - strand): flavin reductase family protein. predicted role: biosynthetic, additional; EC 1.-.-.-
IF33_RS0114770 (WP_030845397.1; 533 aa, - strand): tryptophan 7-halogenase. predicted role: biosynthetic, additional; domains Trp_halogenase
IF33_RS0114775 (WP_051700101.1; 332 aa, + strand): BTAD domain-containing putative transcriptional regulator. predicted role: regulatory
IF33_RS0114780 (WP_030845402.1; 503 aa, + strand): aldehyde dehydrogenase family protein. predicted role: biosynthetic, additional; domains Aldedh
IF33_RS0114785 (WP_078857609.1; 610 aa, + strand): non-ribosomal peptide synthetase. predicted role: biosynthetic; domain order AMP-binding - PCP
IF33_RS0114790 (WP_051700103.1; 248 aa, + strand): alpha/beta fold hydrolase. predicted role: biosynthetic, additional; domain order Thioesterase
IF33_RS0114795 (WP_076043097.1; 67 aa, + strand): MbtH family NRPS accessory protein. predicted role: biosynthetic, additional
IF33_RS0114800 (WP_030845407.1; 404 aa, + strand): cytochrome P450. predicted role: biosynthetic, additional; domains p450
IF33_RS0114805 (WP_051700105.1; 1312 aa, + strand): non-ribosomal peptide synthetase. predicted role: biosynthetic; domain order AMP-binding - PCP - Heterocyclization
IF33_RS36805 (WP_051700107.1; 214 aa, + strand): 4'-phosphopantetheinyl transferase superfamily protein. predicted role: biosynthetic, additional
IF33_RS0114815 (WP_030845410.1; 343 aa, + strand): winged helix DNA-binding domain-containing protein
IF33_RS0114820 (WP_051700109.1; 425 aa, + strand): MFS transporter. predicted role: transport
IF33_RS0114825 (WP_051700111.1; 1363 aa, + strand): non-ribosomal peptide synthetase. predicted role: biosynthetic; domain order Condensation_LCL - AMP-binding - PCP - Thioesterase
IF33_RS0114830 (WP_051700112.1; 1118 aa, + strand): non-ribosomal peptide synthetase. predicted role: biosynthetic; domain order Condensation_LCL - AMP-binding - PCP
IF33_RS0114835 (WP_030845415.1; 468 aa, + strand): condensation domain-containing protein. predicted role: biosynthetic, additional; domain order Condensation_LCL
IF33_RS0114840 (WP_051700115.1; 396 aa, + strand): acyl-CoA dehydrogenase family protein. predicted role: biosynthetic, additional; domains Acyl-CoA_dh_N, Acyl-CoA_dh_M, Acyl-CoA_dh_1
IF33_RS0114845 (WP_030845419.1; 381 aa, + strand): acyl-CoA dehydrogenase family protein. predicted role: biosynthetic, additional; domains Acyl-CoA_dh_1
IF33_RS0114850 (WP_030845421.1; 193 aa, - strand): GNAT family N-acetyltransferase. EC 2.3.1.-
IF33_RS0114855 (WP_078857612.1; 356 aa, - strand): GntG family PLP-dependent aldolase. domain order Beta_elim_lyase
IF33_RS0114860 (WP_051700119.1; 229 aa, - strand): DUF2461 domain-containing protein
IF33_RS0114865 (WP_078857614.1; 466 aa, - strand): serine hydroxymethyltransferase. predicted role: biosynthetic, additional; domain order Aminotran_5; EC 2.1.2.1
IF33_RS0114870 (WP_051700122.1; 1096 aa, - strand): non-ribosomal peptide synthetase. predicted role: biosynthetic; domain order Heterocyclization - AMP-binding - PCP
IF33_RS0114875 (WP_078857623.1; 624 aa, - strand): BTAD domain-containing putative transcriptional regulator. predicted role: regulatory
IF33_RS0114880 (WP_030845436.1; 68 aa, + strand): hypothetical protein
IF33_RS42580 (WP_078857615.1; 1014 aa, - strand): BTAD domain-containing putative transcriptional regulator. predicted role: regulatory
IF33_RS0114890 (WP_030845442.1; 156 aa, - strand): MarR family transcriptional regulator

Assembly line
Modules named Unk have no recorded position, so they may be out of order or listed twice.
Module Unk01 on IF33_RS0114805 (NRPS type1): adenylation selecting 6-chlorotryptophan [Structure-based inference; Homology]
Module Unk02 on IF33_RS0114870 (NRPS type1): adenylation selecting 6-chloro-4-hydroxy-1-methyl-indole-3-carboxylic acid [Structure-based inference; Homology]
Module Unk03 on IF33_RS0114785 (NRPS type1): adenylation selecting 2-methylserine [Structure-based inference; Feeding study; Homology]
Module Unk04 on IF33_RS0114825 (NRPS type1): adenylation selecting lysine [Structure-based inference; Homology]
Module Unk05 on IF33_RS0114830 (NRPS type1): adenylation selecting 2-methylserine [Structure-based inference; Feeding study]

References: PMID 27163034